Increased, valve movement leads to induced spawning
Key event relationship 1320, AOP-Wiki
Upstream event: Increased, valve movement
Downstream event: induced spawning

Part of:
- 5-hydroxytryptamine transporter (5-HTT) inhibition leading to population increase (AOP 195)